Type: peptide

Targets:
- NTS1 receptor [NTSR1] (agonist, full agonist; pKi 5.8; human; PMID 11723247)
- NTS2 receptor [NTSR2] (agonist, full agonist; pKi 6.8; human; PMID 11723247)

Ligand: JMV457